Slfn9 (MGI:MGI:2445121)
Organism: Mus musculus
Type: Gene Ontology causal activity model

Other statements:
- Slfn9 (located in nucleus) [PMID 18355440]